Organism: Helicobacter hepaticus (strain ATCC 51449 / 3B1)

Sub-pathway: L-threonine from L-aspartate
Step 4 of 5: Homoserine kinase, gene thrB (HH_1013), UniProt Q7VHF4, EC 2.7.1.39
  L-homoserine + ATP = O-phospho-L-homoserine + ADP + H(+) [RHEA:13985]
  Location: Cytoplasm
  Function: Catalyzes the ATP-dependent phosphorylation of L-homoserine to L-homoserine phosphate.
  Evidence for the pathway: by sequence model

Pathway: L-threonine biosynthesis (amino-acid biosynthesis) in Helicobacter hepaticus (strain ATCC 51449 / 3B1).
